C1b-C2a:N1c-*:O1a-O0
KEGG reaction class RC02549 (atom-type changes at the reaction centre, the different atoms and the matched atoms)

Substrate-product pairs
- Formaldehyde / 4-[(Hydroxymethyl)nitrosoamino]-1-(3-pyridinyl)-1-butanone
- Formaldehyde / alpha-[3-[(Hydroxymethyl)nitrosoamino]propyl]-3-pyridinemethanol

Reactions
- 4-[(Hydroxymethyl)nitrosoamino]-1-(3-pyridinyl)-1-butanone <=> 4-(Nitrosoamino)-1-(3-pyridinyl)-1-butanone + Formaldehyde (R09431)
- alpha-[3-[(Hydroxymethyl)nitrosoamino]propyl]-3-pyridinemethanol <=> alpha-[3-(Nitrosoamino)propyl]-3-pyridinemethanol + Formaldehyde (R09432)
